MNXR191982: D-Glucose 6-phosphate exchange

Reaction: D-glucose 6-phosphate [side 1] = D-glucose 6-phosphate [side 2]
Mass and charge balanced. Transport between compartments.
Compounds:
- D-glucose 6-phosphate (MNXM1364111; chebi:61548), C6H11O9P, charge -2, SMILES O=P([O-])([O-])OC[C@H]1OC(O)[C@H](O)[C@@H](O)[C@@H]1O

The same reaction in each source database:
- BiGG EX_g6p_e (D-Glucose 6-phosphate exchange): D-Glucose 6-phosphate [model boundary] = D-Glucose 6-phosphate [extracellular]
- BiGG G6Pter (Glucose 6 phosphate endoplasmic reticular transport via diffusion): D-Glucose 6-phosphate [endoplasmic reticulum] = D-Glucose 6-phosphate [cytosol]
- BiGG G6Ptex (Glucose 6-phosphate transport via diffusion (extracellular to periplasm)): D-Glucose 6-phosphate [periplasm] = D-Glucose 6-phosphate [extracellular]
- ModelSEED rxn08570 (glucose 6-phosphate transport via diffusion (extracellular to periplasm); G6Ptex; Glucose-6-phosphate transport via phosphate antiport; glucose 6-phosphate transport via diffusion): D-glucose-6-phosphate [inside] = D-glucose-6-phosphate [outside]
- ModelSEED rxn09644 (glucose 6-phosphate endoplasmic reticular transport via diffusion; G6Pter; Glucose-6-phosphate transport via phosphate antiport; glucose 6-phosphate transport via diffusion): D-glucose-6-phosphate [inside] = D-glucose-6-phosphate [outside]
- ModelSEED rxn13641 (Glucose-6-phosphate transport via phosphate antiport (periplasm); G6Pt6_2pp; Glucose-6-phosphate transport via phosphate antiport; glucose 6-phosphate transport via diffusion): D-glucose-6-phosphate [outside] = D-glucose-6-phosphate [inside]
- VMH G6Pter: D-Glucose 6-phosphate [cytosol] => D-Glucose 6-phosphate [endoplasmic reticulum]
- VMH G6Ptex: D-Glucose 6-phosphate [extracellular] => D-Glucose 6-phosphate [periplasm]
